MNXR206981: reaction in the MetaNetX namespace

Reaction: thiosulfate (MNXM1094289) [side 1] + 2-demethylmenaquinol-8 (MNXM558) [side 2] = hydrogen sulfide (MNXM1366460) [side 1] + sulfite (MNXM726339) [side 1] + a 2-demethylmenaquinone (MNXM739528) [side 2]
Not balanced or not checked. Transport between compartments.
Compounds:
- thiosulfate (MNXM1094289; chebi:33542), HO3S2, charge -1, SMILES [H]SS(=O)(=O)[O-]
- 2-demethylmenaquinol-8 (MNXM558; chebi:61873), C50H72O2, charge 0, SMILES CC(C)=CCC/C(C)=C/CC/C(C)=C/CC/C(C)=C/CC/C(C)=C/CC/C(C)=C/CC/C(C)=C/CC/C(C)=C/CC1=CC(O)=C2C=CC=CC2=C1O
- hydrogen sulfide (MNXM1366460; chebi:29919), HS, charge -1, SMILES [H][S-]
- sulfite (MNXM726339; chebi:17359), O3S, charge -2, SMILES O=S([O-])[O-]
- a 2-demethylmenaquinone (MNXM739528; chebi:28192), C15H14O2, charge 0, SMILES CC(C)=CCC1=CC(=O)C2=CC=CC=C2C1=O

The same reaction in each source database:
- VMH THSr1dmq: 2-Demethylmenaquinol 8 [cytosol] + thiosulfate(2-) [extracellular] => 2-Demethylmenaquinone 8 [cytosol] + Hydrogen sulfide [extracellular] + Sulfite [extracellular]
- VMH THSr1dmqpp: 2-Demethylmenaquinol 8 [cytosol] + thiosulfate(2-) [periplasm] => 2-Demethylmenaquinone 8 [cytosol] + Hydrogen sulfide [periplasm] + Sulfite [periplasm]
